SOCS6 (suppressor of cytokine signaling 6)
Homo sapiens, UbiBrowser, known E3 ligase substrates

E3 family: SOCS_VHL_BC-box

Substrates (1):
- KIT (KIT proto-oncogene, receptor tyrosine kinase): Structural basis for c-KIT inhibition by the suppressor of cytokine signaling 6 (SOCS6) ubiquitin ligase; PMID 21030588
